11-Deoxycortisol
KEGG compound C05488
Also called: Cortodoxone

[Properties]
  Formula: C21H30O4
  Exact mass: 346.2144
  Mol weight: 346.46

[Reactions]
  11-Deoxycortisol + 2 Reduced ferredoxin + Oxygen + 2 H+ <=> Cortisol + 2 Oxidized ferredoxin + H2O (R02843, EC 1.14.15.4)
  17alpha-Hydroxyprogesterone + [Reduced NADPH---hemoprotein reductase] + Oxygen <=> 11-Deoxycortisol + [Oxidized NADPH---hemoprotein reductase] + H2O (R03326, EC 1.14.14.16)
  11-Deoxycortisol + H+ + NADH <=> 17alpha,21-Dihydroxypregnenolone + NAD+ (R04849, EC 1.1.1.145, 5.3.3.1)

[Pathways]
  Steroid hormone biosynthesis (map00140)
  Metabolic pathways (map01100)
  Cortisol synthesis and secretion (map04927)
  Cushing syndrome (map04934)

[Modules]
  C21-Steroid hormone biosynthesis, progesterone => cortisol/cortisone (M00109)

[Classification]
  Compounds with biological roles > Hormones and transmitters > Steroid hormones > Glucocorticoids
  Lipids > ST  Sterol lipids > ST02 Steroids > ST0203 C21 steroids (gluco/mineralocorticoids, progestogins) and derivatives

[Comment]
  Same as: D03595

[Cross-references]
  CAS: 152-58-9
  PubChem: 7847
  ChEBI: 181455 28324
  LIPIDMAPS: LMST02030086
  J-GLOBAL: J5.867J
